A KEGG ortholog group

[Reactions catalysed]
* alpha-Linolenoyl-[glycerolipid] + 2 Ferrocytochrome b5 + Oxygen + 2 H+ <=> Stearidonoyl-[glycerolipid] + 2 Ferricytochrome b5 + 2 H2O (R13058)
* Linoleoyl-[glycerolipid] + 2 Ferrocytochrome b5 + Oxygen + 2 H+ <=> gamma-Linolenoyl-[glycerolipid] + 2 Ferricytochrome b5 + 2 H2O (R13059)

[Functional classification]
* KEGG Orthology (KO) > Not Included in Pathway or Brite > Unclassified: metabolism > Enzymes with EC numbers
* Enzymes > 1. Oxidoreductases > 1.14  Acting on paired donors, with incorporation or reduction of molecular oxygen > 1.14.19  With oxidation of a pair of donors resulting in the reduction of O2 to two molecules of water > 1.14.19.38  acyl-lipid Delta6-acetylenase
* Enzymes > 1. Oxidoreductases > 1.14  Acting on paired donors, with incorporation or reduction of molecular oxygen > 1.14.19  With oxidation of a pair of donors resulting in the reduction of O2 to two molecules of water > 1.14.19.47  acyl-lipid (9-3)-desaturase

Name of this ortholog: acyl-lipid Delta6-acetylenase / acyl-lipid (9-3)-desaturase
KEGG ortholog K21737
Symbol: ACET6, DES6
EC: 1.14.19.38, 1.14.19.47

[Genes in model organisms]
* Oryza sativa japonica (Japanese rice): 4346776

[References]
* Sperling P et al. A bifunctional delta-fatty acyl acetylenase/desaturase from the moss Ceratodon purpureus. A new member of the cytochrome b5 superfamily. Eur J Biochem 267:3801-11 (2000) PMID:10848999 [EC:1.14.19.38 1.14.19.47]
* Girke T et al. Identification of a novel delta 6-acyl-group desaturase by targeted gene disruption in Physcomitrella patens. Plant J 15:39-48 (1998) PMID:9744093 [EC:1.14.19.47]
